Plxnc1: innate immunity interactions
Curated in InnateDB. Organism: Mus musculus.

Zfp322a interacts with Plxnc1 (physical association; Plxnc1 dna). chromatin immunoprecipitation array, embryonic stem cell line, PMID 24550733